Regulation of myelination enabled by vps16 Drer
Organism: Danio rerio
Type: Gene Ontology causal activity model

Activities:
1. activity of vps16 [PMID 39000367]
   is causally upstream of or within regulation of myelination [PMID 39000367]
2. activity of vps16 [PMID 39000367]
   is causally upstream of or within regulation of neural retina development [PMID 39000367]
3. activity of vps16 [PMID 39000367]
   is causally upstream of or within swimming behavior [PMID 39000367]
4. activity of vps16 [PMID 39000367]
   is causally upstream of or within habituation [PMID 39000367]

Gene products: vps16